# PIP4K2A (phosphatidylinositol-5-phosphate 4-kinase type 2 alpha)

Organism: Homo sapiens
Source: PhosphoSitePlus regulatory sites

Modified sites with a known effect (2):
- S304 phosphorylation: DGEEEGEsDGTHPVG | domain PIP5K | function: intracellular localization | PMID 10508590
- T376 phosphorylation: KAAHAAKtVKHGAGA | domain PIP5K | function: enzymatic activity, inhibited | PMID 16563698

Protein type: Carbohydrate Metabolism - inositol phosphate; EC 2.7.1.149; KINASE; Kinase, lipid; Motility/polarity/chemotaxis
UniProt: P48426
